MNXR130934: reaction in the MetaNetX namespace

Reaction: Acetyl-Lys-Glu-Lys-Leu-Arg (MNXM166862) + coumarin 120 (MNXM16857) = Acetyl-Lys-Glu-Lys-Leu-Arg-7-amino-4-methylcoumarin (MNXM166863) + H2O (WATER)
Not balanced or not checked.
EC numbers: 3.4.22

The same reaction in each source database:
- SABIO-RK 11940: H2O + Acetyl-Lys-Glu-Lys-Leu-Arg-7-amino-4-methylcoumarin = NH2Mec + Acetyl-Lys-Glu-Lys-Leu-Arg
